Gentioflavine
KEGG compound C09962

## Properties
  Formula: C10H11NO3
  Exact mass: 193.0739
  Mol weight: 193.20

## Cross-references
  CAS: 18058-50-9
  PubChem: 12148
  KNApSAcK: C00001978
  NIKKAJI: J16.138A
